Pathway figure: TSC mediated signaling in the central nervous system
Paper: Mechanisms of Neurocognitive Dysfunction and Therapeutic Considerations in Tuberous Sclerosis Complex. Peter Tsai, et al. Curr Opin Neurol. ;24(2):106-113. PMC3059306, F1
Text mining of the figure suggests these Homo sapiens genes: MTOR, RICTOR, MLST8, TSC2, RHEB

Caption: TSC mediated signaling in the central nervous system. This cartoon of TSC mediated signaling has been simplified to highlight the demonstrated biologic roles for TSC mediated mTOR signaling in the nervous system. Among the upstream signaling pathways, only the growth factors and ephrins have been shown to modulate TSC-mTOR pathway in neurons (growth factors, ephrins) while others (e.g. Wnts) have been implicated, but not proven to regulate TSC signaling in the nervous system.
